Teicoplanin biosynthetic gene cluster (DoBISCUIT) (part 3 of 4)

strain ATCC 31121 (=NBRC 13999)

- tcp26 (Teicp2_00350, AJ605139 64782-66578, +): putative carboxylic acid--ACP ligase putative acyl-ACP synthetase. 5.1 general function
  PMID 14702401: Organization of the teicoplanin gene cluster in Actinoplanes teichomyceticus. (Microbiology. , 2004) Curator's comment: ATCC 31121株teicoplanin生合成gene clusterの同定論文。 tcp ORF26: Acyl-CoA ligase ORF26はputative acyl-CoA ligaseをコードする。配列解析のみ。 Related Reference ACC Q6ZZI0 NITE Teicp_00280 PmId PMID 15113000: Biosynthetic gene cluster of the glycopeptide antibiotic teicoplanin: characterization of two glycosyltransferases and the key acyltransferase. (Chem Biol. , 2004) Curator's comment: ATCC 31121株 tcp ORF26との違いはN末の長さのみ。 --- DSM 43866株teicoplanin生合成gene clusterの同定論文。 tei orf13*: Acyl-CoA synthase orf13*は他の関連gene clusterに対応物がない。配列解析からorf13*はacyl-CoA synthaseをコードするようなので、ORF11*によるN-acylationのacyl donorとしてacyl-ACPよりもacyl-CoAが使用されるという考えが裏付けられる。 ACC Q50E76 PmId Curator's comment: BLAST id45% Streptomyces filamentosus (Streptomyces roseosporus)_dptE Acyl-CoA ligase daptomycin生合成において脂質化に関与すると考えられているdptEとdptFのクローニング、異種性発現、精製したタンパクの生化学的特徴づけ。 DptEはATPを消費して中〜長鎖分枝脂肪酸を優先的に活性化してacyl-AMPとし、これをCoAではなく、他のACPより特異的にDptF(同族のACP)へ移すことが確認されている。 ACC D2IKP9 PmId Curator's comment: BLAST id43% Streptomyces sp. 88-682_rkA Palmitoyl-CoA synthetase protein phosphatase inhibitor RK-682生合成に関与するrk genesについての報告。 single-module PKS multienzyme RkCでの伸長の前にRkAがpalmitic acidを活性化してそれをACP RkBへロードするという提唱をテストするため、palmitic acid, CoA, ATP, MgCl2 and RkAを含んだ混合物にholo-RkBを追加したところ、palmitic acid → palmitoyl-S-RkB への実質的変換(約80%)が起こった。 in vitroの結果に一致して、rkAのin-frame deletion mutantはRK-682の産生が約2000倍減少した。mutantはまだわずかな量のRK-
- tcp27 (Teicp2_00360, AJ605139 66949-68004, +): putative phospho-2-dehydro-3-deoxyheptonate aldolase putative 3-deoxy-D-arabino-heptulosonate 7-phosphate synthase putative DAHP synthase. Bht Hpg Dpg Tyr; 2.1 modification addition of extender units; EC 2.5.1.54
  PMID 14702401: Organization of the teicoplanin gene cluster in Actinoplanes teichomyceticus. (Microbiology. , 2004) Curator's comment: ATCC 31121株teicoplanin生合成gene clusterの同定論文。 tcp ORF27: Chorismate mutase ORF27はAroA typeのputative 3-deoxy-D-arabino-heptulosonate 7-phosphate synthaseをコードするが、cep clusterでコードされるものとは関係がない。配列解析のみ。 Related Reference ACC Q6ZZH9 NITE Teicp_00290 PmId PMID 15113000: Biosynthetic gene cluster of the glycopeptide antibiotic teicoplanin: characterization of two glycosyltransferases and the key acyltransferase. (Chem Biol. , 2004) Curator's comment: BLAST id99% --- DSM 43866株teicoplanin生合成gene clusterの同定論文。 tei orf14*: DAHPS/Chorismate mutase Orf14*は、7-phospho-2-dehydro-3-deoxy-D-arabinoheptulosonate synthetase (DAHPS) と chorismate mutaseの活性を持つdual-function enzymeのhomologである。 (S)-4-hydroxyphenylglycine (Hpg)合成における最初のステップはOrf14*の活動に関与し、その後にshikimate経路の酵素が続き、chorismateを産生する。Orf14*はchorismate → prephenateに変換する。配列解析のみ。 ACC Q9WYH8 PmId Curator's comment: BLAST id55% Thermotoga maritima_aroF Phospho-2-dehydro-3-deoxyheptonate aldolase (EC:2.5.1.54) クローニングと大腸菌での過剰発現株の作製をし、諸性質決定を行っている。シキミ酸経路の最初のステップを担う。
- tcp28 (Teicp2_00370, AJ605139 68771-69760, +): transcriptional activator. 4.1 transcriptional regulator
  PMID 14702401: Organization of the teicoplanin gene cluster in Actinoplanes teichomyceticus. (Microbiology. , 2004) PMID 22806031: Manipulating the regulatory genes for teicoplanin production in Actinoplanes teichomyceticus. (World J Microbiol Biotechnol. , 2012) PMID 24161919: Evaluation of heterologous promoters for genetic analysis of Actinoplanes teichomyceticus--Producer of teicoplanin, drug of last defense. (J Biotechnol. , 2013) PMID 25104028: The pathway-specific regulatory genes, tei15* and tei16*, are the master switches of teicoplanin production in Actinoplanes teichomyceticus. (Appl Microbiol Biotechnol. , 2014) Curator's comment: [PMID: 14702401](2004) ATCC 31121株teicoplanin生合成gene clusterの同定論文。 tcp ORF28: Regulator ORF28の産物はStrR-type positive transcriptional regulatorsのfamilyに属する。 配列解析のみ。 --- [PMID: 22806031](2012) A. teichomyceticus NRRL-B16726株における発現ベクターの検討。 regulatory genes tcp28 または tcp29の過剰発現でteicoplanin産生が増えた。 --- [PMID: 24161919](2013) PMID: 22806031と同じグループの報告。 wild株として使用されているのはNRRL B-16726。 A. teichomyceticusにおけるreporter geneとpromoterの検討に、StrR-like regulatory gene tcp28を使用している。 --- [PMID: 25104028](2014) PMID: 22806031と同じグループの報告。 NRRL-B16726(ATCC 31121)株を使用。 tei15*(tcp28) または tei16*(tcp29)の不活化株は、どちらもteicoplaninとその中間体の産生が完全になくなる。よってtei15* and tei16*はteicoplanin産生の開始に必須である。 Tei15*は、teiA, tei2*, tei16*, tei17*, tei27*, tei31* のpromoter領域に結合するが、tei14* と tei15* のpromoter領域ではしなかった。Tei16*でも同様に調査されたが、結合は見られなかった。 異種性promoter aac(3)IVの調節下にtei15* or tei16*があるベクターを用
- tcp29 (Teicp2_00380, AJ605139 70424-72880, +): LuxR family transcriptional activator. 4.1 transcriptional regulator
  PMID 14702401: Organization of the teicoplanin gene cluster in Actinoplanes teichomyceticus. (Microbiology. , 2004) PMID 22806031: Manipulating the regulatory genes for teicoplanin production in Actinoplanes teichomyceticus. (World J Microbiol Biotechnol. , 2012) PMID 25104028: The pathway-specific regulatory genes, tei15* and tei16*, are the master switches of teicoplanin production in Actinoplanes teichomyceticus. (Appl Microbiol Biotechnol. , 2014) Curator's comment: [PMID: 14702401](2004) ATCC 31121株teicoplanin生合成gene clusterの同定論文。 tcp ORF29: Regulator ORF29はLuxR familyのpositive regulatorを特定する。 配列解析のみ。 --- [PMID: 22806031](2012) A. teichomyceticus NRRL-B16726株における発現ベクターの検討。 regulatory genes tcp28 または tcp29の過剰発現でteicoplanin産生が増えた。 --- [PMID: 25104028](2014) PMID: 22806031と同じグループの報告。 NRRL-B16726(ATCC 31121)株を使用。 tei15*(tcp28) または tei16*(tcp29)の不活化株は、どちらもteicoplaninとその中間体の産生が完全になくなる。よってtei15* and tei16*はteicoplanin産生の開始に必須である。 Tei15*は、teiA, tei2*, tei16*, tei17*, tei27*, tei31* のpromoter領域に結合するが、tei14* と tei15* のpromoter領域ではしなかった。Tei16*でも同様に調査されたが、結合は見られなかった。 異種性promoter aac(3)IVの調節下にtei15* or tei16*があるベクターを用いることでteicoplaninは過剰産生される。 Related Reference ACC Q6ZZH7 NITE Teicp_00310 PmId PMID 15113000: Biosynthetic gene cluster of the glycopeptide antibiotic teicoplanin: characterization of two glycosyltransferases and the key acyltransferase. (Chem Biol. , 2004) Curator's comment: DoBISCUIT上ではN末位置変更の結果、ATCC 31121株でのtcp ORF29とAA配列完全一致。 --- [PMID: 15113000](2004) DSM 43866株teicop
- tcp30 dpgA (Teicp2_00390, AJ605139 73061-74182, +): polyketide synthase. type III PKS Dpg; 1.1 PKS
  modules and substrates: B1
  domain order (lower case is inactive): CHS
  PMID 14702401: Organization of the teicoplanin gene cluster in Actinoplanes teichomyceticus. (Microbiology. , 2004) Curator's comment: ATCC 31121株teicoplanin生合成gene clusterの同定論文。 tcp ORF30: DpgA 配列解析のみ。ORFs 30-33はDpgA-Dをコードし、dihydroxyphenylglycine (DPG) 合成に要求される。 Related Reference ACC Q6ZZH6 NITE Teicp_00320 PmId PMID 15113000: Biosynthetic gene cluster of the glycopeptide antibiotic teicoplanin: characterization of two glycosyltransferases and the key acyltransferase. (Chem Biol. , 2004) Curator's comment: ATCC 31121株でのtcp ORF30とAA配列完全一致。 UniProt同一entry. --- DSM 43866株teicoplanin生合成gene clusterの同定論文。 tei orf17*: DpgA 配列解析のみ。DpgA-DとHpgTは3,5-dihydroxyphenylglycine (Dpg)の合成に関与する。 ACC Q939X3 NITE Balhi_00320 PmId PMID 11495926: A polyketide synthase in glycopeptide biosynthesis: the biosynthesis of the non-proteinogenic amino acid (S)-3,5-dihydroxyphenylglycine. (J Biol Chem. , 2001) Curator's comment: BLAST id77% Amycolatopsis balhimycina_dpgA Dihydroxyphenylacetic acid synthase balhimycinのaglycone構成アミノ酸(S)-3,5-dihydroxyphenylglycine(Dpg)の生合成についての報告。 Dpg生合成のためのPKSとしてdpgAを同定。dpgA mutant株はbalhimycin産生を廃止するが、3,5-dihydroxyphenylacetic acidの補充によって回復する。 DpgAを異種性発現したS. lividans株は、新たに3,5-dihydroxyphenylacetic acidを産生。 DpgA発現S. lividansの培養抽出液と放射性基質を用いて活性を測定。基質としてmalonyl-CoAのみを使用し、単独で3,5-dihydroxyphenylacetic acidを合成することが実証された。 dpgAは3つの下流遺伝子(dpgB-D)とオペロン様構造を形成する。4つの遺伝子すべての異種性同時発現は、S. lividansでの3,5-dihydroxyphenylglyoxylic acidの蓄積を導いた。 ACC O52795 NITE Chlor_00280 PmId PMID 11752437: Glyco
- tcp31 dpgB (Teicp2_00400, AJ605139 74179-74844, +): putative enoyl-CoA hydratase. Dpg; 2.1 modification addition of extender units; EC 4.2.1.-
  PMID 14702401: Organization of the teicoplanin gene cluster in Actinoplanes teichomyceticus. (Microbiology. , 2004) Curator's comment: ATCC 31121株teicoplanin生合成gene clusterの同定論文。 tcp ORF31: DpgB 配列解析のみ。ORFs 30-33はDpgA-Dをコードし、dihydroxyphenylglycine (DPG) 合成に要求される。 Related Reference ACC Q6ZZH5 NITE Teicp_00330 PmId PMID 15113000: Biosynthetic gene cluster of the glycopeptide antibiotic teicoplanin: characterization of two glycosyltransferases and the key acyltransferase. (Chem Biol. , 2004) Curator's comment: ATCC 31121株でのtcp ORF31とAA配列完全一致。 UniProt同一entry. --- DSM 43866株teicoplanin生合成gene clusterの同定論文。 tei orf18*: DpgB 配列解析のみ。DpgA-DとHpgTは3,5-dihydroxyphenylglycine (Dpg)の合成に関与する。 ACC O52796 NITE Chlor_00290 PmId PMID 11752437: Glycopeptide antibiotic biosynthesis: enzymatic assembly of the dedicated amino acid monomer (S)-3,5-dihydroxyphenylglycine. (Proc Natl Acad Sci U S A. , 2001) Curator's comment: BLAST id53% Amycolatopsis orientalis (Nocardia orientalis) PCZA361.7 ORF28, dpgBに相当するentry. --- chloroeremomycin産生株A. orientalis NRRL 18098由来dpgA-D(もともとはORFs 27-30としてリストされたもの)を、E. coliで発現・精製し、酵素活性と産物同定の実験に使用している。 DpgAはmalonyl-CoAから3,5-dihydroxyphenylacetyl-CoA(DPA-CoA)とCoASHを産生。DPA-CoAはかろうじて検出できる程度だが、DpgBを追加すると劇的に産生促進された。DpgB単独ではmalonyl-CoAを基質として活性を持たない。DpgA/DpgBによるmalonyl-CoA利用のkcat and Km値測定あり。 DpgBの代わりにDpgDを加えてもDpgA活性に影響はなかったが、DpgA/DpgBにDpgDを加えるとさらに2倍の増加が見られた。 DpgB and DpgDは、β-hydroxy acyl-CoA基質→α,β-enoyl-CoAsへの可逆的dehydrationを触媒するcrotonase superfamilyのメンバーに似ていることから、いくつかのenoyl-
- tcp32 dpgC (Teicp2_00410, AJ605139 74841-76142, +): putative 3,5-dihydroxyphenylacetyl-CoA 1,2-dioxygenase. Dpg; 2.1 modification addition of extender units
  PMID 14702401: Organization of the teicoplanin gene cluster in Actinoplanes teichomyceticus. (Microbiology. , 2004) Curator's comment: ATCC 31121株teicoplanin生合成gene clusterの同定論文。 tcp ORF32: DpgC 配列解析のみ。ORFs 30-33はDpgA-Dをコードし、dihydroxyphenylglycine (DPG) 合成に要求される。 Related Reference ACC Q6ZZH4 NITE Teicp_00340 PmId PMID 15113000: Biosynthetic gene cluster of the glycopeptide antibiotic teicoplanin: characterization of two glycosyltransferases and the key acyltransferase. (Chem Biol. , 2004) Curator's comment: ATCC 31121株でのtcp ORF32とAA配列完全一致。 UniProt同一entry. --- DSM 43866株teicoplanin生合成gene clusterの同定論文。 tei orf19*: DpgC 配列解析のみ。DpgA-DとHpgTは3,5-dihydroxyphenylglycine (Dpg)の合成に関与する。 ACC Q8KLK7 NITE A4793_00200 PmId PMID 17507985: Structural basis for cofactor-independent dioxygenation in vancomycin biosynthesis. (Nature. , 2007) PMID 18703850: Not so clear on oxygen. Comment on Structural basis for cofactor-independent dioxygenation in vancomycin biosynthesis by Widboom et al. (2007), Nature (London), 447, 342-345. (Acta Crystallogr D Biol Crystallogr. , 2008) PMID 18004875: Substrate recognition and catalysis by the cofactor-independent dioxygenase DpgC. (Biochemistry. , 2007) Curator's comment: BLAST id70% Streptomyces toyocaensis_BU52_01220 DpgC(Enoyl-CoA hydratase) --- [PMID: 17507985](2007) DpgCの結晶構造解析。 疎水性ポケットの性質を理解するため、site-directed mutagenesisを用いて4つの疎水性残基を変異させ、活性への影響があることを確認している。 --- [PMID: 18703850](2008) PMID: 17507985の論文に問題があると指摘している。 --- [PMID: 18004875](2007) 結晶構造解析論文
- tcp33 dpgD (Teicp2_00420, AJ605139 76171-76977, +): putative enoyl-CoA hydratase. Dpg; 2.1 modification addition of extender units; EC 4.2.1.-
  PMID 14702401: Organization of the teicoplanin gene cluster in Actinoplanes teichomyceticus. (Microbiology. , 2004) Curator's comment: ATCC 31121株teicoplanin生合成gene clusterの同定論文。 tcp ORF33: DpgD 配列解析のみ。ORFs 30-33はDpgA-Dをコードし、dihydroxyphenylglycine (DPG) 合成に要求される。 Related Reference ACC Q6ZZH3 NITE Teicp_00350 PmId PMID 15113000: Biosynthetic gene cluster of the glycopeptide antibiotic teicoplanin: characterization of two glycosyltransferases and the key acyltransferase. (Chem Biol. , 2004) Curator's comment: ATCC 31121株でのtcp ORF33とAA配列完全一致。 UniProt同一entry. --- DSM 43866株teicoplanin生合成gene clusterの同定論文。 tei orf20*: DpgD 配列解析のみ。DpgA-DとHpgTは3,5-dihydroxyphenylglycine (Dpg)の合成に関与する。 ACC O52797 NITE Chlor_00310 PmId PMID 11752437: Glycopeptide antibiotic biosynthesis: enzymatic assembly of the dedicated amino acid monomer (S)-3,5-dihydroxyphenylglycine. (Proc Natl Acad Sci U S A. , 2001) Curator's comment: BLAST id74% Amycolatopsis orientalis (Nocardia orientalis) PCZA361.9 ORF30, dpgDに相当するentry. --- chloroeremomycin産生株A. orientalis NRRL 18098由来dpgA-D(もともとはORFs 27-30としてリストされたもの)を、E. coliで発現・精製し、酵素活性と産物同定の実験に使用している。 DpgAはmalonyl-CoAから3,5-dihydroxyphenylacetyl-CoA(DPA-CoA)とCoASHを産生。DPA-CoAはかろうじて検出できる程度だが、DpgBを追加すると劇的に産生促進された。DpgB単独ではmalonyl-CoAを基質として活性を持たない。DpgA/DpgBによるmalonyl-CoA利用のkcat and Km値測定あり。 DpgBの代わりにDpgDを加えてもDpgA活性に影響はなかったが、DpgA/DpgBにDpgDを加えるとさらに2倍の増加が見られた。 DpgB and DpgDは、β-hydroxy acyl-CoA基質→α,β-enoyl-CoAsへの可逆的dehydrationを触媒するcrotonase superfamilyのメンバーに似ていることから、いくつかのenoyl-
- tcp34 (Teicp2_00430, AJ605139 77016-78377, +): putative transporter. 4.3 transport
  PMID 14702401: Organization of the teicoplanin gene cluster in Actinoplanes teichomyceticus. (Microbiology. , 2004) Curator's comment: ATCC 31121株teicoplanin生合成gene clusterの同定論文。 tcp ORF34: Integral membrane transporter ORF34はABC-type transporterをコードすると予測されるので、排出機能に特定されそうである。配列解析のみ。 Related Reference ACC Q6ZZH2 NITE Teicp_00360 PmId PMID 15113000: Biosynthetic gene cluster of the glycopeptide antibiotic teicoplanin: characterization of two glycosyltransferases and the key acyltransferase. (Chem Biol. , 2004) Curator's comment: ATCC 31121株でのtcp ORF34とAA配列完全一致。 UniProt同一entry. --- DSM 43866株teicoplanin生合成gene clusterの同定論文。 tei orf21*: Na(+)-H(+) antiporter Orf21*は多くのion transportersに似ている。類似遺伝子が他のglycopeptide gene clustersにも同定されているが、その機能は確かでない。配列解析のみ。 ACC Q939X8 NITE Balhi_00270 PmId PMID 21690280: Self-resistance and cell wall composition in the glycopeptide producer Amycolatopsis balhimycina. (Antimicrob Agents Chemother. , 2011) Curator's comment: BLAST id57% Amycolatopsis balhimycina Putative antiporter orf7に相当するentry. balhimycin生合成gene cluster内でグリコペプチド耐性に関与するかもしれない遺伝子として、orf7, vnlR, vnlS, vanYbを同定。 orf7はNa+/H+ antiporter geneに50%以上の相同性あり。 しかしorf7のin-frame deletion mutantは、balhimycinの産生と耐性に影響しなかった。 Family/Domain FD IPR006153 Curator's comment: [IPR006153] Cation/H+ exchanger (Domain) Molecular Function GO:0015299 solute:proton antiporter activity
- tcp35 folE (Teicp2_00440, AJ605139 78374-78970, +): putative GTP cyclohydrolase 1 putative GTP cyclohydrolase I. 5.1 general function; EC 3.5.4.16
  PMID 14702401: Organization of the teicoplanin gene cluster in Actinoplanes teichomyceticus. (Microbiology. , 2004) Curator's comment: ATCC 31121株teicoplanin生合成gene clusterの同定論文。 tcp ORF35: GTP cyclohydrolase ORF35はtype I GTP cyclohydrolasesに配列相同性を示す。配列解析のみ。 Related Reference ACC Q6ZZH1 NITE Teicp_00370 PmId PMID 15113000: Biosynthetic gene cluster of the glycopeptide antibiotic teicoplanin: characterization of two glycosyltransferases and the key acyltransferase. (Chem Biol. , 2004) Curator's comment: ATCC 31121株でのtcp ORF35とAA配列完全一致。 UniProt同一entry. --- DSM 43866株teicoplanin生合成gene clusterの同定論文。 tei orf22*: GTP cyclohydrolase I 配列解析から、Orf4, Orf22*, Orf25*はtyrosine生合成の代替ルートに関与し、tyrosineの高い需要を満たす助けとなると示唆されている。 ACC Q8GLS8 PmId Curator's comment: BLAST id51% Nocardia iowensis_gch(folE) GTP cyclohydrolase 1 (EC:3.5.4.16) GTP cyclohydrolase I (GCH)をコードするNocardia sp. NRRL 5646由来遺伝子gchをクローニング、異種性発現して精製し、そのタンパクの消化実験から、天然Nocardia GCHの活性型は10量体であると結論付けている。 ACC P0A6T5 PmId PMID 1459137: ( , ) Curator's comment: BLAST id39% Escherichia coli_folE GTP cyclohydrolase 1 (EC:3.5.4.16) HAMAP MF_00223 template Family/Domain FD IPR001474 Curator's comment: [IPR001474] GTP cyclohydrolase I (Family) Function; GTP cyclohydrolase I activity UniProt Q6ZZH1登録ではHAMAP MF_00223 hitあり。
- tcp36 hpgT (Teicp2_00450, AJ605139 79108-80205, +): putative aminotransferase. Hpg Dpg; 2.1 modification addition of extender units; EC 2.6.1.-
  PMID 14702401: Organization of the teicoplanin gene cluster in Actinoplanes teichomyceticus. (Microbiology. , 2004) Curator's comment: ATCC 31121株teicoplanin生合成gene clusterの同定論文。 tcp ORF36: Aminotransferase HpgT 配列解析のみ。ORF36は、p-hydroxyphenylglyoxylate and 3,5-dihydroxyphenylglyoxylateにアミノ基を移してp-hydroxyphenylglycine (HPG) and dihydroxyphenylglycine (DPG)にするTyr-dependent aminotransferase HpgTをコードする。 Related Reference ACC Q6ZZH0 NITE Teicp_00380 PmId PMID 15113000: Biosynthetic gene cluster of the glycopeptide antibiotic teicoplanin: characterization of two glycosyltransferases and the key acyltransferase. (Chem Biol. , 2004) Curator's comment: DSM 43866株teicoplanin生合成gene clusterの同定論文。 tei orf23*: HpgT 配列解析のみ。 (S)-4-hydroxyphenylglycine (Hpg)合成を触媒する4つの酵素のうちのひとつ。Orf23* (HpgT, a pyridoxal phosphate-dependent transaminase) はamino donorとしてTyrを使用し、4-hydroxyphenylglyoxylateにアミノ基を移してHpgを産生する。 また、3,5-dihydroxyphenylglycine (Dpg)の合成にも関与する。 Hpg, Dpgどちらの合成でも最後のstepとして割り当てられている。 ACC O52815 NITE Chlor_00180 PmId PMID 11137816: Biosynthesis of L-p-hydroxyphenylglycine, a non-proteinogenic amino acid constituent of peptide antibiotics. (Chem Biol. , 2000) Curator's comment: BLAST id45%, C末余る Amycolatopsis orientalis PCZA361.25 --- [PMID: 11137816](2000) L-p-hydroxyphenylglycine(Hpg)はvancomycinグループの抗生物質のaglyconeで構造的役割をする。L-Hpgを生合成する経路に提唱された酵素の特徴づけを、chloroeremomycin生合成gene clusterのタンパクで確認している。 ORF17は多くのamino acid transaminasesに配列相同性があるので、p-hydroxybenzoylformate → L-Hpgへの変換を触媒するp-hydroxyphenylgl
- tcp37 hmaS (Teicp2_00460, AJ605139 80291-81346, +): putative 4-hydroxymandelate synthase. Hpg; 2.1 modification addition of extender units; EC 1.13.11.46
  PMID 14702401: Organization of the teicoplanin gene cluster in Actinoplanes teichomyceticus. (Microbiology. , 2004) Curator's comment: ATCC 31121株teicoplanin生合成gene clusterの同定論文。 tcp ORF37: HmaS 配列解析のみ。ORF37はp-hydroxyphenylglycine (HPG)形成のためのp-hydroxymandelate synthetase (HmaS)をコードする。 Related Reference ACC Q6ZZG5 NITE Teicp_00430 PmId PMID 15113000: Biosynthetic gene cluster of the glycopeptide antibiotic teicoplanin: characterization of two glycosyltransferases and the key acyltransferase. (Chem Biol. , 2004) Curator's comment: ATCC 31121株 tcp ORF37との違いはN末の長さのみ。 --- DSM 43866株teicoplanin生合成gene clusterの同定論文。 tei orf28*: HmaS 配列解析のみ。(S)-4-hydroxyphenylglycine (Hpg)合成を触媒する4つの酵素のうちのひとつ。HmaSは、4-hydroxyphenylpyruvate → (S)-4-hydroxymandelateへの変換を触媒する。 ACC O52791 NITE Chlor_00220 PmId PMID 11137816: Biosynthesis of L-p-hydroxyphenylglycine, a non-proteinogenic amino acid constituent of peptide antibiotics. (Chem Biol. , 2000) PMID 18215022: Two roads diverged: the structure of hydroxymandelate synthase from Amycolatopsis orientalis in complex with 4-hydroxymandelate. (Biochemistry. , 2008) Curator's comment: BLAST id52% Amycolatopsis orientalis 4-hydroxymandelate synthase (EC:1.13.11.46) --- [PMID: 11137816](2000) L-p-hydroxyphenylglycine(Hpg)はvancomycinグループの抗生物質のaglyconeで構造的役割をする。L-p-hydroxyphenylglycineを生合成する経路に提唱された酵素の特徴づけを、chloroeremomycin生合成gene clusterのタンパクで確認している。 ORF21のアミノ酸配列は、酸化的チロシン分解の際にp-hydroxyphenylpyruvate → homogentisateへの変換を触媒するp-hydroxyphenylpyruvate dioxygenasesに
- tcp38 hmo (Teicp2_00470, AJ605139 81343-82437, +): putative 4-hydroxymandelate oxidase. Hpg; 2.1 modification addition of extender units; EC 1.1.3.46
  PMID 14702401: Organization of the teicoplanin gene cluster in Actinoplanes teichomyceticus. (Microbiology. , 2004) Curator's comment: ATCC 31121株teicoplanin生合成gene clusterの同定論文。 tcp ORF38: Hmo 配列解析のみ。ORF38はp-hydroxyphenylglycine (HPG)形成のためのp-hydroxymandelate oxidase (Hmo)をコードする。 Related Reference ACC Q6ZZG4 NITE Teicp_00440 PmId PMID 15113000: Biosynthetic gene cluster of the glycopeptide antibiotic teicoplanin: characterization of two glycosyltransferases and the key acyltransferase. (Chem Biol. , 2004) Curator's comment: ATCC 31121株でのtcp ORF38とAA配列完全一致。 UniProt同一entry. --- DSM 43866株teicoplanin生合成gene clusterの同定論文。 tei orf29*: HmO 配列解析のみ。(S)-4-hydroxyphenylglycine (Hpg)合成を触媒する4つの酵素のうちのひとつ。HmaSによって形成された(S)-4-hydroxymandelateは、Orf29*(HmO, a flavin-dependent oxidase)によって4-hydroxyphenylglyoxylateへ酸化される。 ACC O52792 NITE Chlor_00230 PmId PMID 11137816: Biosynthesis of L-p-hydroxyphenylglycine, a non-proteinogenic amino acid constituent of peptide antibiotics. (Chem Biol. , 2000) PMID 12240298: Characterisation of a hydroxymandelate oxidase involved in the biosynthesis of two unusual amino acids occurring in the vancomycin group of antibiotics. (Chem Commun (Camb). , 2001) Curator's comment: BLAST id56% Amycolatopsis orientalis PCZA361.2 --- [PMID: 11137816](2000) L-p-hydroxyphenylglycine(Hpg)はvancomycinグループの抗生物質のaglyconeで構造的役割をする。L-p-hydroxyphenylglycineを生合成する経路に提唱された酵素の特徴づけを、chloroeremomycin生合成gene clusterのタンパクで確認している。 Hmo(ORF22)をmaltose binding protein (MBP)とのfusion proteinとして